D-Glutamine and D-glutamate metabolism in an organism that the file does not name
Subsystem of OptFlux repository model iCyn731, a genome-scale metabolic model of an organism that the file does not name. It holds 3 reactions and 3 genes.
The model file names no subsystems; reactions are grouped by the subsystem or pathway that their identifiers have in BiGG, VMH, KEGG or MetaCyc, so a group may be only a fragment of its pathway.

reaction | equation | compartment | EC | gene rule | PMID
rxn00193: L-Glutamate racemase | L-Glutamate <=> D-Glutamate | cytosol | 5.1.1.3 | Cyan7425_1276 | -
rxn02008: UDP-N-acetylmuramoyl-L-alanine:D-glutamate ligase(ADP-forming) | ATP + D-Glutamate + UDP-N-acetylmuramoyl-L-alanine => H+ + ADP + Phosphate + UDP-N-acetylmuramoyl-L-alanyl-D-glutamate | cytosol | 6.3.2.9 | Cyan7425_0805 | -
rxn02286: UDP-N-acetylmuramate:L-alanine ligase (ADP-forming) | L-Alanine + ATP + UDP-MurNAc => H+ + ADP + Phosphate + UDP-N-acetylmuramoyl-L-alanine | cytosol | 6.3.2.8 | Cyan7425_0897 | -